EVX1: pathway-derived functional interactions
Reactome functional interaction network. Organism: Homo sapiens.

- EVX1 is acted on by [expression control] CTBP2.